Gabarapl1 (MGI:MGI:1914980)
Organism: Mus musculus
Type: Gene Ontology causal activity model

Annotated activities:
- Gabarapl1 has cytoskeletal protein binding [PMID 11414770]
- Gabarapl1 has protein binding; input Ngb [PMID 22079573]
Other statements:
- Gabarapl1 (located in autophagosome) [PMID 15292400]